Reaction: N-benzoylglycine (MNXM1577) + His-Leu-NH2 (MNXM167914) = Hip-His-Leu-NH2 (MNXM167910) + H2O (WATER)
Not balanced or not checked.
Compounds:
- N-benzoylglycine (MNXM1577; chebi:606565), C9H8NO3, charge -1, SMILES O=C([O-])CNC(=O)C1=CC=CC=C1
- His-Leu-NH2 (MNXM167914; sabiorkM:28979)
- Hip-His-Leu-NH2 (MNXM167910; sabiorkM:28980)
- H2O (WATER; mnx:WATER), H2O, charge 0, SMILES [H]O[H]

The same reaction in each source database:
- SABIO-RK: H2O + Hip-His-Leu-NH2 = Hippurate + His-Leu-NH2

Names: peptidyl-dipeptidase A
EC numbers: 3.4.15.1 (peptidyl-dipeptidase A)
Source identifiers: SABIO-RK 13561
MetaNetX MNXR141607
